Organism: Homo sapiens
Source: PhosphoSitePlus regulatory sites

Modified sites with a known effect (1):
- S190 phosphorylation: MWFIETAsFIDVDDE | function: activity, induced; molecular association, regulation | protein binding: RBBP7 (induced) | PMID 28143904

Protein: HAT1 (histone acetyltransferase 1)
Protein type: ACETYLTRANSFERASE; Acetyltransferase; EC 2.3.1.48
UniProt: O14929
